MED4 (Homo sapiens): relations recorded in Comparative Toxicogenomics Database
This database curates links between chemicals and genes. Its gene-to-gene pairs are inferred by rule, often only because both genes are linked to the same chemical, so the cited papers may not show a direct effect.

MED4 has its expression controlled by INS [PMID 28628672].
MED4 is affected by 3-isobutyl-1-methyl-7H-xanthine [PMID 28628672]; Lactic Acid [PMID 30851411]; Resveratrol [PMID 23557933]; Zinc deficiency [PMID 22171008]; acetylsalicylic acid [PMID 15928584]; atrazine [PMID 22378314]; benzo[a]pyrene [PMID 27901495]; bisphenol F [PMID 28628672]; cyclosporin A [PMID 25562108]; dexamethasone [PMID 28628672]; dicrotophos [PMID 28302478]; disodium selenite [PMID 18175754]; indometacin [PMID 28628672]; nickel sulfate [PMID 22714537]; potassium dichromate [PMID 23718831]; sodium arsenite [PMID 33939924]; temozolomide [PMID 31758290].
MED4 is in a complex with CAPRIN1.